Coal
Gallus gallus, Comparative Toxicogenomics Database, MeSH D003031

Interactions in context:
- OVAL protein results in increased susceptibility to [Coal results in increased abundance of Particulate Matter] (PMID 30713661)
